Functional roles, each with the reactions it catalyses.

5'-nucleotidase (EC 3.1.3.5)
  H2O + AMP => Phosphate + Adenosine (rxn00132)
  H2O + CMP => Phosphate + Cytidine (rxn00363)
  H2O + UMP => Phosphate + Uridine (rxn00708)
  H2O + IMP <=> Phosphate + Inosine (rxn00831)
  H2O + GMP <=> Phosphate + Guanosine (rxn00913)
  H2O + dTMP <=> Phosphate + Thymidine (rxn01145)
  H2O + dCMP => Phosphate + Deoxycytidine (rxn01218)
  H2O + dGMP => Phosphate + Deoxyguanosine (rxn01445)
  H2O + dAMP => Phosphate + Deoxyadenosine (rxn01507)
  H2O + dUMP => Phosphate + Deoxyuridine (rxn01521)
  H2O + Nicotinamide ribonucleotide <=> Phosphate + N-Ribosylnicotinamide (rxn01670)
  H2O + XMP <=> Phosphate + Xanthosine (rxn01961)
  H2O + Nicotinate ribonucleotide => Phosphate + Nicotinate D-ribonucleoside (rxn02400)

These steps belong to the SEED subsystem CBSS-393123.3.peg.2365.
Class: Clustering-based subsystems